Cyclic di-GMP phosphodiesterase yahA (yahA, b0315, UniProt P21514)

Organism: Escherichia coli K-12 MG1655
EC: 3.1.4.52
Location: Cytoplasmic
General function: Involved in two-component response regulator activity
Specific function: Hydrolyzes c-di-GMP (cyclic bis(3'-5') dimeric GMP) to 5'-pGpG, known as PDE-A activity. PDE-B activity, that is hydrolysis of 5'-pGpG to GMP, proceeds only very slowly

Reactions
3',5'-Cyclic diGMP + Water + Cyclic di-3',5'-guanylate <=> Linear dimeric GMP
cyclic di-3',5'-guanylate + Water => Hydrogen ion + Linear dimeric GMP

Metabolites
Cyclic di-3',5'-guanylate; Hydrogen ion; Linear dimeric GMP; Water

Gene Ontology
Component: cell part; intracellular
Function: binding; DNA binding; molecular transducer activity; nucleic acid binding; sequence-specific DNA binding; sequence-specific DNA binding transcription factor activity; signal transducer activity; two-component response regulator activity
Process: biological regulation; regulation of biological process; regulation of gene expression; regulation of macromolecule metabolic process; regulation of metabolic process; regulation of transcription; regulation of transcription, DNA-dependent; signal transmission; signaling process; two-component signal transduction system (phosphorelay)

References
PMID 9278503, PMID 16738553, PMID 1956285, PMID 15995192